C1a-C2a:*-*:C1b-C2b; C1b-C2b:*-*:C1a+C2y-C2a+C2y; C1b-C2b:*-*:C1y+C8y-C2y+C8y; C1b-C2b:*-*:C1y+C8y-C2y+C8y; C1y-C2y:*-*:C1b+C2y+N1x-C2b+C2y+N1x; C1y-C2y:*-*:C1b+C2y+N1x-C2b+C2y+N1x; O6a-O7a:*-C1y:C6a-C7a; O6a-O7a:*-C1y:C6a-C7a
KEGG reaction class RC01251 (atom-type changes at the reaction centre, the different atoms and the matched atoms)

## Substrate-product pairs
  Bilirubin beta-diglucuronide / D-Urobilinogen

## Reactions
  Bilirubin beta-diglucuronide + 2 H2O + 3 Reduced acceptor <=> D-Urobilinogen + 2 D-Glucuronate + 3 Acceptor (R04979)
